# C5a-C8y:C6a+*-*+O7x:C2b+O5a-C8x+O6a; O1a-O7x:*-C8y:C8y-C8y
KEGG reaction class RC02095 (atom-type changes at the reaction centre, the different atoms and the matched atoms)

[Substrate-product pairs]
4-(3-Hydroxy-2-naphthyl)-2-oxobut-3-enoic acid / 6,7-Benzocoumarin
cis-4-(8-Hydroxypyren-7-yl)-2-oxobut-3-enoate / 10-Oxabenzo[def]chrysen-9-one

[Reactions]
4-(3-Hydroxy-2-naphthyl)-2-oxobut-3-enoic acid <=> 6,7-Benzocoumarin (R07693)
cis-4-(8-Hydroxypyren-7-yl)-2-oxobut-3-enoate <=> 10-Oxabenzo[def]chrysen-9-one + Formate (R09185)

[Pathways]
Polycyclic aromatic hydrocarbon degradation (rn00624)
Microbial metabolism in diverse environments (rn01120)
